# Nuclear meiotic cohesin complex, SOLO-SUNN variant
Organism: Drosophila melanogaster
Complex Portal accession: CPX-2779

Required for sister chromatid cohesion during mitotic cell division, which enables cells to attach sister kinetochores to microtubules with opposing polarity (bi-orientation) and subsequently resists the tendency of these microtubules to pull chromatids toward opposite spindle poles.

Properties: Before the commencement of replication, the cohesin complex is loaded onto DNA. The arms of the SMC1/3 molecules embrace the DNA, thereby forming a ring of approx. 40 nm diameter. The head domains of SMC1 and SMC3 are locked together by sunn. Cohesion might be generated as the replication fork passes through the ring, entrapping both sister chromatids inside. At the metaphase to anaphase transition, sunn is cleaved by separase, thereby opening the lock of the SMC1/3 head domains. The ring opens and sister chromatids can be pulled to opposite spindle poles. sunn is required to efficiently recruit meiotic axis proteins and evenly distribute these along the meiotic chromosomes.

Gene Ontology: establishment of meiotic sister chromatid cohesion (GO:0034089); chromatin binding (GO:0003682); nucleus (GO:0005634); meiotic cohesin complex (GO:0030893)

Components:
solo (Sister chromatid cohesion protein solo, UniProt B6JUP5)
SMC1 (UniProt Q9VCD8)
sunn (UniProt Q9VTM9)
SMC3 (UniProt Q9VXE9)

Evidence: biological system reconstruction evidence based on inference from background scientific knowledge used in manual assertion (ECO:0005547)
References: PMID 30479058, PMID 27291057, PMID 19308700